Lin7c
Organism: Mus musculus
Protein name: Protein lin-7 homolog C

Ligands in cell-cell communication lists:
- Htr2c (5-hydroxytryptamine receptor 2C): listed by Baccin 2020, OmniPath ligrecextra; most lists have ligand and receptor the other way round; membrane ligand; curators' verdict: not expressed; PMID 28298427, 12006486